Pathways to primary BA
A blood test for cerebrotendinous xanthomatosis with potential for disease detection in newborns. Andrea E. DeBarber, et al. J Lipid Res. 2014 Jan;55(1):146-154. PMC3927472, Fig. 1

Pathways to primary BA. The major adult pathway is the neutral pathway initiated by CYP7A1-mediated 7α-hydroxylation of cholesterol. There is a minor pathway to CDCA termed the acidic pathway initiated by CYP27A1-mediated 27-hydroxylation of cholesterol followed by oxysterol 7α-hydroxylation. Synthesis of CDCA through both pathways is blocked in CTX with accumulation of ketosterol BA precursors, such as 7αC4 (from which most 5α-cholestanol is derived). Highlighted in dark gray are the disease markers routinely used to test for CTX; 5α-cholestanol in blood (, ), and bile alcohols (primarily pentol) in urine (–), and in light gray, ketosterol BA precursors, quantification of which we describe here provides an improved blood test for CTX.

Possible Homo sapiens genes, matched automatically to the figure's text: CYP27A1, CYP7B1
